One subsystem of OptFlux repository model iCY1106, a genome-scale metabolic model of an organism that the file does not name: 4 reactions and 6 genes.

- 2 H2O + nad+ + Glucurone => 2 H+ + NADH + Glucarate in the cytoplasm. aldehyde dehydrogenase (EC 1.2.1.3), encoded by (MA-073-414) or (MA-115-3) or (MA-090-227) or (MA-173-218).
- nad+ + 2 H2O + Glucurone => NADH + 2 H+ + Glucarate in the mitochondrion. aldehyde dehydrogenase (EC 1.2.1.3), encoded by (MA-173-218) or (MA-184-103).
- L-Gulonolactone + oxygen <=> L-xylo-Hexulonolactone + hydrogen peroxide in the cytoplasm. L-gulonolactone oxidase (EC 1.1.3.8), encoded by MA-055-113.
- L-xylo-Hexulonolactone => H+ + Ascorbic acid in the cytoplasm. L-gulonolactone oxidase (EC 1.1.3.8), encoded by MA-055-113.

Subsystem: Carbohydrate Metabolism:Ascorbate and aldarate metabolism